EC 1.2.1.39: phenylacetaldehyde dehydrogenase (BRENDA) (part 2 of 2)
Reaction: phenylacetaldehyde + NAD+ + H2O = phenylacetate + NADH + 2 H+

Protein in Brevibacterium sp. KU1309: studied in [Hirano 2007]
Natural substrates and products in Brevibacterium sp. KU1309: phenylacetaldehyde + NAD+ + H2O -> phenylacetate + NADH + H+ [Hirano 2007]
Substrates and products in Brevibacterium sp. KU1309: benzaldehyde + NAD+ + H2O -> benzoate + NADH + H+ (54% activity relative to phenylacetaldehyde) [Hirano 2007]; hexanal + NAD+ + H2O -> hexanoate + NADH + H+ (21% activity relative to phenylacetaldehyde) [Hirano 2007]; octanal + NAD+ + H2O -> octanoate + NADH + H+ (31% activity relative to phenylacetaldehyde) [Hirano 2007]; phenylacetaldehyde + NAD+ + H2O -> phenylacetate + NADH + H+ (best substrate) [Hirano 2007]

Protein in Gordonia rubripertincta CWB2: studied in [Zimmerling 2021]
Natural substrates and products in Gordonia rubripertincta CWB2: phenylacetaldehyde + NAD+ + H2O -> phenylacetate + NADH + 2 H+ [Zimmerling 2021]
Substrates and products in Gordonia rubripertincta CWB2: 1-methylphenylacetaldehyde + NAD+ + H2O -> 1-methylphenylacetate + NADH + 2 H+ (lowest activity) [Zimmerling 2021]; 4-chlorophenylacetaldehyde + NAD+ + H2O -> 4-chlorophenylacetate + NADH + 2 H+ [Zimmerling 2021]; 4-fluorophenylacetaldehyde + NAD+ + H2O -> 4-fluorophenylacetate + NADH + 2 H+ (highest activity) [Zimmerling 2021]; phenylacetaldehyde + NADP+ + H2O -> phenylacetate + NADPH + 2 H+ (31.7% activity compared to NAD+) [Zimmerling 2021]

Protein in Rhodococcus opacus 1CP: studied in [Zimmerling 2021]
Natural substrates and products in Rhodococcus opacus 1CP: phenylacetaldehyde + NAD+ + H2O -> phenylacetate + NADH + 2 H+ [Zimmerling 2021]
Substrates and products in Rhodococcus opacus 1CP: 1-methylphenylacetaldehyde + NAD+ + H2O -> 1-methylphenylacetate + NADH + 2 H+ (lowest activity) [Zimmerling 2021]; 4-chlorophenylacetaldehyde + NAD+ + H2O -> 4-chlorophenylacetate + NADH + 2 H+ [Zimmerling 2021]; phenylacetaldehyde + NAD+ + H2O -> phenylacetate + NADH + 2 H+ (highest activity) [Zimmerling 2021]; phenylacetaldehyde + NADP+ + H2O -> phenylacetate + NADPH + 2 H+ (29.5% activity compared to NAD+) [Zimmerling 2021]

Protein in Sphingopyxis fribergensis Kp5.2: A0A0A7PB40 [Zimmerling 2021]
Natural substrates and products in Sphingopyxis fribergensis Kp5.2: phenylacetaldehyde + NAD+ + H2O -> phenylacetate + NADH + 2 H+ [Zimmerling 2021]
Substrates and products in Sphingopyxis fribergensis Kp5.2: 1-methylphenylacetaldehyde + NAD+ + H2O -> 1-methylphenylacetate + NADH + 2 H+ (lowest activity) [Zimmerling 2021]; no activity with phenazine methosulfate [Zimmerling 2021]; phenylacetaldehyde + NAD+ + H2O -> phenylacetate + NADH + 2 H+ (highest activity) [Zimmerling 2021]; phenylacetaldehyde + NADP+ + H2O -> phenylacetate + NADPH + 2 H+ (4% activity compared to NAD+) [Zimmerling 2021]

Protein in Thauera aromatica: studied in [Schneider 1997]
Natural substrates and products in Thauera aromatica: phenylacetaldehyde + NAD+ + H2O -> ? (enzyme is involved in the anaerobic metabolism of L-phenylalanine) [Schneider 1997]
Substrates and products in Thauera aromatica: phenylacetaldehyde + NAD+ + H2O -> phenylacetate + NADH + H+ [Schneider 1997]
Cofactors in Thauera aromatica: NAD+ [Schneider 1997]

Protein in Flavobacterium sp.: studied in [Van den Tweel 1988]
Natural substrates and products in Flavobacterium sp.: phenylacetaldehyde + NAD+ + H2O -> ? (involved in DL-phenylacrylic acid and phenylacetic acid catabolism) [Van den Tweel 1988]
Substrates and products in Flavobacterium sp.: phenylacetaldehyde + NAD+ + H2O -> phenylacetate + NADH + H+ [Van den Tweel 1988]
Cofactors in Flavobacterium sp.: NAD+ [Van den Tweel 1988]

Protein in Bacteria: studied in [Hartmans 1990]
Natural substrates and products in Bacteria: phenylacetaldehyde + NAD+ + H2O -> ? (involved in degradation of styrene) [Hartmans 1990]
Substrates and products in Bacteria: phenylacetaldehyde + NAD+ + H2O -> phenylacetate + NADH + H+ [Hartmans 1990]
Cofactors in Bacteria: NAD+ [Hartmans 1990]

Protein in Xanthobacter sp.: studied in [Hartmans 1989]
Natural substrates and products in Xanthobacter sp.: phenylacetaldehyde + NAD+ + H2O -> ? (inolved in degradation of styrene oxide and 2-phenylethanol) [Hartmans 1989]
Substrates and products in Xanthobacter sp.: phenylacetaldehyde + NAD+ + H2O -> phenylacetate + NADH + H+ [Hartmans 1989]
Cofactors in Xanthobacter sp.: NAD+ [Hartmans 1989]

Protein in Pseudomonas sp.: studied in [Long 1997]
Natural substrates and products in Pseudomonas sp.: phenylacetaldehyde + NAD+ + H2O -> ? (enzyme is involved in metabolism of atropine) [Long 1997]
Substrates and products in Pseudomonas sp.: phenylacetaldehyde + NAD+ + H2O -> phenylacetate + NADH + H+ [Long 1997]
Cofactors in Pseudomonas sp.: NAD+ [Long 1997]

Protein in Aromatoleum aromaticum EbN1: ebA4954 (Q5P171) [Debnar-Daumler 2014]
Natural substrates and products in Aromatoleum aromaticum EbN1: phenylacetaldehyde + NAD+ + H2O <=> phenylacetate + NADH + 2 H+ [Debnar-Daumler 2014]
Substrates and products in Aromatoleum aromaticum EbN1: enzyme is highly specific for phenylacetaldehyde, has cooperative kinetics toward the substrate, and shows considerable substrate inhibition. No activity with benzaldehyde and indole-3-carbaldehyde, substrate specificity, overview [Debnar-Daumler 2014]; phenylacetaldehyde + NADP+ + H2O <=> phenylacetate + NADPH + 2 H+ [Debnar-Daumler 2014]

Protein in Bacteria S5: studied in [Hartmans 1990]
Natural substrates and products in Bacteria S5: phenylacetaldehyde + NAD+ + H2O -> ? (involved in degradation of styrene) [Hartmans 1990]
Substrates and products in Bacteria S5: phenylacetaldehyde + NAD+ + H2O -> phenylacetate + NADH + H+ [Hartmans 1990]

Protein in Xanthobacter sp. 124X: studied in [Hartmans 1989]
Natural substrates and products in Xanthobacter sp. 124X: phenylacetaldehyde + NAD+ + H2O -> ? (inolved in degradation of styrene oxide and 2-phenylethanol) [Hartmans 1989]
Substrates and products in Xanthobacter sp. 124X: phenylacetaldehyde + NAD+ + H2O -> phenylacetate + NADH + H+ [Hartmans 1989]

Protein in Pseudomonas sp. AT3: studied in [Long 1997]
Natural substrates and products in Pseudomonas sp. AT3: phenylacetaldehyde + NAD+ + H2O -> ? (enzyme is involved in metabolism of atropine) [Long 1997]
Substrates and products in Pseudomonas sp. AT3: phenylacetaldehyde + NAD+ + H2O -> phenylacetate + NADH + H+ [Long 1997]

Protein in Pseudomonas putida S12: V4GH04 [Crabo 2017]
Natural substrates and products in Pseudomonas putida S12: phenylacetaldehyde + NAD+ + H2O -> phenylacetate + NADH + 2 H+ [Crabo 2017]

References:
[Schneider 1997] Schneider, S.; Mohamed, M.E.S.; Fuchs, G. Anaerobic metabolism of L-phenylalanine via benzoyl-CoA in the denitrifying bacterium Thauera aromatica (1997), Arch. Microbiol., 168, 310-320.
[Van den Tweel 1988] Van den Tweel, W.J.J.; Smits, J.P.; de Bont, J.A.M. Catabolism of DL-alpha-phenylhydracrylic, phenylacetic and 3- and 4-hydroxyphenylacetic acid via homogentisic acid in a Flavobacterium sp. (1988), Arch. Microbiol., 149, 207-213.
[Hartmans 1990] Hartmans, S.; van der Werf, M.J.; de Bont, J.A.M. Bacterial degradation of styrene involving a novel flavin adenine dinucleotide-dependent styrene monooxygenase (1990), Appl. Environ. Microbiol., 56, 1347-1351.
[Hartmans 1989] Hartmans, S.; Smits, J.P.; van der Werf, M.J.; Volkering, F.; de Bont, J.A.M. Metabolism of styrene oxide and 2-phenylethanol in the styrene-degrading Xanthobacter strain 124X (1989), Appl. Environ. Microbiol., 55, 2850-2855.
[Long 1997] Long, M.T.; Bartholomew, B.A.; Smith, M.J.; Trudgill, P.W.; Hopper, D.J. Enzymology of oxidation of tropic acid to phenylacetic acid in metabolism of atropine by Pseudomonas sp. strain AT3 (1997), J. Bacteriol., 179, 1044-1050.
[Hirano 2007] Hirano, J.; Miyamoto, K.; Ohta, H. Purification and characterization of aldehyde dehydrogenase with a broad substrate specificity originated from 2-phenylethanol-assimilating Brevibacterium sp. KU1309 (2007), Appl. Microbiol. Biotechnol., 76, 357-363.
[Crabo 2017] Crabo, A.G.; Singh, B.; Nguyen, T.; Emami, S.; Gassner, G.T.; Sazinsky, M.H. Structure and biochemistry of phenylacetaldehyde dehydrogenase from the Pseudomonas putida S12 styrene catabolic pathway (2017), Arch. Biochem. Biophys., 616, 47-58 .
[Debnar-Daumler 2014] Debnar-Daumler, C.; Seubert, A.; Schmitt, G.; Heider, J. Simultaneous involvement of a tungsten-containing aldehyde ferredoxin oxidoreductase and a phenylacetaldehyde dehydrogenase in anaerobic phenylalanine metabolism (2014), J. Bacteriol., 196, 483-492 .
[Zimmerling 2021] Zimmerling, J.; Oelschlaegel, M.; Grossmann, C.; Voitel, M.; Schloemann, M.; Tischler, D. Biochemical characterization of phenylacetaldehyde dehydrogenases from styrene-degrading soil bacteria (2021), Appl. Biochem. Biotechnol., 193, 650-667 .